Organism: Homo sapiens

Ligands in cell-cell communication lists:
CORT (Cortistatin): listed by Baccin 2019 (via LIANA), CellPhoneDB (via LIANA), CellTalkDB, Cellinker (via LIANA), ConnectomeDB2025, HPMR (via LIANA), LIANA consensus, LRdb, NicheNet v1, NicheNet v2, OmniPath ligrecextra, Qiao 2014, Ramilowski 2015, connectomeDB2020, iTALK; secreted ligand; literature supported; stimulation; PMID 12915402, 16111673, 34789875, 34789874
ADM (Pro-adrenomedullin): listed by Baccin 2019 (via LIANA), CellPhoneDB (via LIANA), Cellinker (via LIANA), ConnectomeDB2025, Guide to Pharmacology (via LIANA), ICELLNET v2, LIANA consensus, LRdb, NicheNet v1, NicheNet v2, OmniPath ligrecextra, Ramilowski 2015, connectomeDB2020, iTALK; secreted ligand; literature supported; stimulation; PMID 16111673, 15823563, 34789875

Receptor: MRGPRX2
Protein name: Mas-related G protein-coupled receptor member X2